GDNF: pathway-derived functional interactions
Reactome functional interaction network. Organism: Homo sapiens.

GDNF acts on [activation, same complex, same reaction, shared input] PIK3CA, PIK3R1.
GDNF acts on [activation, same complex, shared input] NCK1, RASA1.
GDNF acts on [activation] BCAR1, CDH1, CRK, CTNNA1, CTNNB1, CTNND1, MAPK8, PTK2, PXN, RAP1A.
GDNF acts on [catalysis] KRAS, NRAS.
GDNF acts on and is acted on by [activation, expression control] CREB1.
GDNF is acted on by [activation, same complex, shared input] SRC.
GDNF is acted on by [activation] PRKACA.
GDNF is acted on by [expression control] NFKB1, TFAP2A.
GDNF is functionally linked, without direction, to [activation, catalysis, inhibition] HRAS.
GDNF is functionally linked, without direction, to [same complex, same reaction, shared input] DOK1, GFRA1, IRS2, RET.
GDNF is functionally linked, without direction, to [same complex, shared input] DOK2, DOK4, DOK5, DOK6, ELE1-RET, FRS2, GAB1, GAB2, GFRA2, GRB10, GRB2, GRB7, IRS1, MAPK7, NCAM1, PDLIM7, PIK3CB, PIK3CD, PLCG1, PRKCA, PTPN11, RAP1GAP, SHANK3, SHC1, SHC3, SOS1.
GDNF is functionally linked, without direction, to [same reaction] RHOA.